Organism: Helicobacter pylori (strain J99 / ATCC 700824) (Campylobacter pylori J99)

Sub-pathway: L-proline from L-glutamate 5-semialdehyde
Step 1 of 1: Pyrroline-5-carboxylate reductase, gene proC (jhp_1085), UniProt Q9ZK56, EC 1.5.1.2
  L-proline + NADP(+) = (S)-1-pyrroline-5-carboxylate + NADPH + 2 H(+) [RHEA:14109]
  L-proline + NAD(+) = (S)-1-pyrroline-5-carboxylate + NADH + 2 H(+) [RHEA:14105]
  Location: Cytoplasm
  Function: Catalyzes the reduction of 1-pyrroline-5-carboxylate (PCA) to L-proline.
  Evidence for the pathway: by sequence model

Pathway: L-proline biosynthesis (amino-acid biosynthesis) in Helicobacter pylori (strain J99 / ATCC 700824) (Campylobacter pylori J99).
